Glycophagy (Mouse)
GO-CAM causal activity model. Organism: Mus musculus.
Seeded from: gomodel:R-HSA-70221
Gene products: Gaa, Gabarapl1, Stbd1

Activities in causal order:
1. cargo receptor activity, enabled by Stbd1 [PMID 20810658, PMID 27358407]
   input: glycogen [PMID 20810658, PMID 27358407]
   part of: glycophagy (occurs in phagophore) [PMID 20810658, PMID 27358407]
   directly positively regulates (+) step 2 (Gabarapl1 protein-membrane adaptor activity) [PMID 20810658]
2. protein-membrane adaptor activity, enabled by Gabarapl1 [PMID 21893048]
   occurs in: membrane (part of phagophore)
   part of: glycophagy (occurs in phagophore) [PMID 21893048]
3. autophagosome-lysosome fusion
   part of: glycophagy (occurs in phagophore)
   is causally upstream of, positive effect (+) step 4 (Gaa alpha-1,4-glucosidase activity)
4. alpha-1,4-glucosidase activity, enabled by Gaa [PMID 24417]
   occurs in: autolysosome lumen [PMID 9668092]
   output: alpha-D-glucose [PMID 24417]
   part of: glycophagy (occurs in phagophore) [PMID 12739885, PMID 24417]
   provides input for step 5 (Gaa glucan 1,6-alpha-glucosidase activity)
5. glucan 1,6-alpha-glucosidase activity, enabled by Gaa [PMID 24417]
   occurs in: autolysosome lumen [PMID 9668092]
   output: alpha-D-glucose [PMID 24417]
   part of: glycophagy (occurs in phagophore) [PMID 12739885, PMID 24417]